Organism: Homo sapiens

Ligands in cell-cell communication lists:
VIP (VIP peptides): listed by CellCall (via LIANA), Cellinker (via LIANA), LIANA consensus, NicheNet v1; predicted
DBH (Dopamine beta-hydroxylase): listed by HPMR (via LIANA), NicheNet v2
DBH+SLC18A1: listed by CellChatDB v2, OmniPath ligrecextra; Noradrenaline signalling; non-protein signaling; PMID 29733063
DBH+SLC18A2: listed by CellChatDB v2, OmniPath ligrecextra; Noradrenaline signalling; non-protein signaling; PMID 29733063
DBH+SLC6A2: listed by CellChatDB v2, OmniPath ligrecextra; Noradrenaline signalling; non-protein signaling; PMID 29733063
Epinephrine: listed by MEBOCOST, MetaLinksDB; metabolite receptor; metabolite activation
NPY (Pro-neuropeptide Y): listed by Cellinker (via LIANA), LIANA consensus
Norepinephrine: listed by MEBOCOST, MetaLinksDB; metabolite receptor; metabolite activation; metabolite binding; score 997
PNMT (Phenylethanolamine N-methyltransferase): listed by OmniPath ligrecextra, Pavlicev 2017
PNMT+SLC18A1: listed by CellChatDB v2, OmniPath ligrecextra; Adrenaline signalling; non-protein signaling; PMID 29733063
PNMT+SLC18A2: listed by CellChatDB v2, OmniPath ligrecextra; Adrenaline signalling; non-protein signaling; PMID 29733063
(-)-Morphine: listed by MetaLinksDB; metabolite binding; score 552
2-Arachidonyl Glycerol ether: listed by MetaLinksDB; metabolite binding; score 205
ADCYAP1 (Pituitary adenylate cyclase-activating polypeptide): listed by NicheNet v1; predicted
ADM (Pro-adrenomedullin): listed by NicheNet v1; predicted
ADM2 (Protein ADM2): listed by NicheNet v1; predicted
AVP (Vasopressin-neurophysin 2-copeptin): listed by NicheNet v1; predicted
Acetaldehyde: listed by MetaLinksDB; metabolite binding; score 322
Adenosine: listed by MetaLinksDB; metabolite binding; score 970; metabolite inhibition
Adrenaline (made or released through PNMT+SLC18A1): listed by CellPhoneDB v5; Signaling by Adrenaline; ligand-receptor
Adrenaline (made or released through PNMT+SLC18A2): listed by CellPhoneDB v5; Signaling by Adrenaline; ligand-receptor
Alfentanil: listed by MetaLinksDB; metabolite binding; score 273
Amitriptyline: listed by MetaLinksDB; metabolite binding; score 852
Amoxapine: listed by MetaLinksDB; metabolite binding; score 214
Amphetamine: listed by MetaLinksDB; metabolite binding; score 855; score 891; metabolite activation
Anandamide: listed by MetaLinksDB; metabolite binding; score 211
CALCA (Calcitonin gene-related peptide 1): listed by NicheNet v1; predicted
CALCB (Calcitonin gene-related peptide 2): listed by NicheNet v1; predicted
CGA (Glycoprotein hormones alpha chain): listed by NicheNet v1; predicted
CRH (Corticotropin-releasing hormone): listed by NicheNet v1; predicted
Carvedilol: listed by MetaLinksDB; metabolite binding; score 999; metabolite inhibition; metabolite activation
Chlorpromazine: listed by MetaLinksDB; metabolite binding; score 267
Ciprofloxacin: listed by MetaLinksDB; metabolite binding; score 282
Clenbuterol: listed by MetaLinksDB; metabolite binding; score 993; metabolite inhibition; metabolite activation
Cyclic AMP: listed by MetaLinksDB; metabolite inhibition; score 941; metabolite activation
Cyclohexylamine: listed by MetaLinksDB; metabolite binding; score 369
D-Mannose: listed by MetaLinksDB; metabolite binding; score 322
Desipramine: listed by MetaLinksDB; metabolite binding; score 966; metabolite inhibition; metabolite activation
Dobutamine: listed by MetaLinksDB; metabolite binding; score 934; metabolite activation
Dopamine: listed by MetaLinksDB; metabolite binding; score 964
Epi (made or released through TH+DDC+DBH+PNMT+SLC18A1+SLC18A2): listed by NeuronChatDB; Neurotransmitter
Epinephrine (made or released through PNMT): listed by CellPhoneDB v5; Signaling by Epinephrine; ligand-receptor
FSHB (Follitropin subunit beta): listed by NicheNet v1; predicted
GCG (Pro-glucagon): listed by NicheNet v1; predicted
GHRH (Somatoliberin): listed by NicheNet v1; predicted
GIP (Gastric inhibitory polypeptide): listed by NicheNet v1; predicted
Glycine: listed by MetaLinksDB; metabolite binding; score 335
Histamine: listed by MetaLinksDB; metabolite binding; score 962; metabolite activation
IAPP (Islet amyloid polypeptide): listed by NicheNet v1; predicted
INSL3 (Insulin-like 3): listed by NicheNet v1; predicted
LHB (Lutropin subunit beta): listed by NicheNet v1; predicted
NE (made or released through TH+DDC+DBH+SLC18A1+SLC18A2): listed by NeuronChatDB; Neurotransmitter
Noradrenaline (made or released through DBH+SLC18A1): listed by CellPhoneDB v5; Signaling by Noradrenaline; ligand-receptor
Noradrenaline (made or released through DBH+SLC18A2): listed by CellPhoneDB v5; Signaling by Noradrenaline; ligand-receptor
Noradrenaline (made or released through DBH+SLC6A2): listed by CellPhoneDB v5; Signaling by Noradrenaline; ligand-receptor
Nortriptyline: listed by MetaLinksDB; metabolite binding; score 852; metabolite inhibition
Oxymetazoline: listed by MetaLinksDB; metabolite binding; score 270
PA(16:0/16:0): listed by MetaLinksDB; metabolite binding; score 322
PE(16:0/16:0): listed by MetaLinksDB; metabolite binding; score 322
POMC (Pro-opiomelanocortin): listed by NicheNet v1; predicted
PTH (Parathyroid hormone): listed by NicheNet v1; predicted
PTHLH (Parathyroid hormone-related protein): listed by NicheNet v1; predicted
Palmitic acid: listed by MetaLinksDB; metabolite binding; score 467; metabolite activation
Penbutolol: listed by MetaLinksDB; metabolite binding; score 835; metabolite inhibition; metabolite activation
Polyoxyethylene 40 monostearate: listed by MetaLinksDB; metabolite binding; score 287
Prazosin: listed by MetaLinksDB; metabolite binding; score 840
Prostaglandin E1: listed by MetaLinksDB; metabolite binding; score 381
Prostaglandin E2: listed by MetaLinksDB; metabolite binding; score 928
RLN1 (Prorelaxin H1): listed by NicheNet v1; predicted
RLN2 (Prorelaxin H2): listed by NicheNet v1; predicted
RLN3 (Relaxin-3): listed by NicheNet v1; predicted
Retinal: listed by MetaLinksDB; metabolite binding; score 377
SCT (Secretin): listed by NicheNet v1; predicted
Serotonin: listed by MetaLinksDB; metabolite binding; score 928
TSHB (Thyrotropin subunit beta): listed by NicheNet v1; predicted
Tamsulosin: listed by MetaLinksDB; metabolite binding; score 325
Thioproperazine: listed by MetaLinksDB; metabolite binding; score 330
Thymidine: listed by MetaLinksDB; metabolite binding; score 205
Trazodone: listed by MetaLinksDB; metabolite binding; score 209
Trehalose: listed by MetaLinksDB; metabolite binding; score 322
Valsartan: listed by MetaLinksDB; metabolite binding; score 417; metabolite activation
beta-Ionone: listed by MetaLinksDB; metabolite binding; score 322

Receptor: ADRB1
Protein name: Beta-1 adrenergic receptor